Hydrolysis: reactions of human microbiome metabolites

Source: MiMeDB, the Microbial Metabolites Database

Reactions (main precursor => main product)
PC(16:1(9Z)/22:5(4Z,7Z,10Z,13Z,16Z)) => (9Z)-hexadecenoic acid; enzyme: cGAMP-activated phospholipase; found in 3 microbes, among them Escherichia coli, Vibrio cholerae; source RHEA
PC(16:1(9Z)/22:5(7Z,10Z,13Z,16Z,19Z)) => (9Z)-hexadecenoic acid; enzyme: cGAMP-activated phospholipase; found in 3 microbes, among them Escherichia coli, Vibrio cholerae; source RHEA
PC(16:1(9Z)/24:1(15Z)) => (9Z)-hexadecenoic acid; enzyme: cGAMP-activated phospholipase; found in 3 microbes, among them Escherichia coli, Vibrio cholerae; source RHEA
PC(16:1(9Z)/18:1(11Z)) => (9Z)-hexadecenoic acid; enzyme: cGAMP-activated phospholipase; found in 3 microbes, among them Escherichia coli, Vibrio cholerae; source RHEA
PC(16:1(9Z)/20:0) => (9Z)-hexadecenoic acid; enzyme: cGAMP-activated phospholipase; found in 3 microbes, among them Escherichia coli, Vibrio cholerae; source RHEA
PC(16:1(9Z)/20:1(11Z)) => (9Z)-hexadecenoic acid; enzyme: cGAMP-activated phospholipase; found in 3 microbes, among them Escherichia coli, Vibrio cholerae; source RHEA
PC(16:1(9Z)/20:1(13Z)) => (9Z)-hexadecenoic acid; enzyme: cGAMP-activated phospholipase; found in 3 microbes, among them Escherichia coli, Vibrio cholerae; source RHEA
PC(18:1(9Z)/18:1(11Z)) => (9Z)-octadecenoic acid; enzyme: cGAMP-activated phospholipase; found in 3 microbes, among them Escherichia coli, Vibrio cholerae; source RHEA
PC(18:1(9Z)/18:2(9Z,12Z)) => (9Z)-octadecenoic acid; enzyme: cGAMP-activated phospholipase; found in 3 microbes, among them Escherichia coli, Vibrio cholerae; source RHEA
PC(24:0/18:1(11Z)) => tetracosanoic acid; enzyme: cGAMP-activated phospholipase; found in 3 microbes, among them Escherichia coli, Vibrio cholerae; source RHEA
PC(24:0/18:1(9Z)) => tetracosanoic acid; enzyme: cGAMP-activated phospholipase; found in 3 microbes, among them Escherichia coli, Vibrio cholerae; source RHEA
PC(24:0/18:2(9Z,12Z)) => tetracosanoic acid; enzyme: cGAMP-activated phospholipase; found in 3 microbes, among them Escherichia coli, Vibrio cholerae; source RHEA
PC(24:0/18:4(6Z,9Z,12Z,15Z)) => tetracosanoic acid; enzyme: cGAMP-activated phospholipase; found in 3 microbes, among them Escherichia coli, Vibrio cholerae; source RHEA
PC(20:2(11Z,14Z)/14:0) => (11Z,14Z)-eicosadienoic acid; enzyme: cGAMP-activated phospholipase; found in 3 microbes, among them Escherichia coli, Vibrio cholerae; source RHEA
PC(20:2(11Z,14Z)/16:0) => (11Z,14Z)-eicosadienoic acid; enzyme: cGAMP-activated phospholipase; found in 3 microbes, among them Escherichia coli, Vibrio cholerae; source RHEA
PC(20:2(11Z,14Z)/16:1(9Z)) => (11Z,14Z)-eicosadienoic acid; enzyme: cGAMP-activated phospholipase; found in 3 microbes, among them Escherichia coli, Vibrio cholerae; source RHEA
PC(20:2(11Z,14Z)/18:1(11Z)) => (11Z,14Z)-eicosadienoic acid; enzyme: cGAMP-activated phospholipase; found in 3 microbes, among them Escherichia coli, Vibrio cholerae; source RHEA
PC(20:2(11Z,14Z)/18:1(9Z)) => (11Z,14Z)-eicosadienoic acid; enzyme: cGAMP-activated phospholipase; found in 3 microbes, among them Escherichia coli, Vibrio cholerae; source RHEA
PC(20:2(11Z,14Z)/18:2(9Z,12Z)) => (11Z,14Z)-eicosadienoic acid; enzyme: cGAMP-activated phospholipase; found in 3 microbes, among them Escherichia coli, Vibrio cholerae; source RHEA
PC(20:2(11Z,14Z)/18:3(6Z,9Z,12Z)) => (11Z,14Z)-eicosadienoic acid; enzyme: cGAMP-activated phospholipase; found in 3 microbes, among them Escherichia coli, Vibrio cholerae; source RHEA
PC(20:2(11Z,14Z)/18:3(9Z,12Z,15Z)) => (11Z,14Z)-eicosadienoic acid; enzyme: cGAMP-activated phospholipase; found in 3 microbes, among them Escherichia coli, Vibrio cholerae; source RHEA
PC(20:2(11Z,14Z)/18:4(6Z,9Z,12Z,15Z)) => (11Z,14Z)-eicosadienoic acid; enzyme: cGAMP-activated phospholipase; found in 3 microbes, among them Escherichia coli, Vibrio cholerae; source RHEA
PC(20:2(11Z,14Z)/20:0) => (11Z,14Z)-eicosadienoic acid; enzyme: cGAMP-activated phospholipase; found in 3 microbes, among them Escherichia coli, Vibrio cholerae; source RHEA
PC(20:2(11Z,14Z)/20:1(11Z)) => (11Z,14Z)-eicosadienoic acid; enzyme: cGAMP-activated phospholipase; found in 3 microbes, among them Escherichia coli, Vibrio cholerae; source RHEA
PC(20:2(11Z,14Z)/20:2(11Z,14Z)) => (11Z,14Z)-eicosadienoic acid; enzyme: cGAMP-activated phospholipase; found in 3 microbes, among them Escherichia coli, Vibrio cholerae; source RHEA
PC(20:2(11Z,14Z)/20:3(5Z,8Z,11Z)) => (11Z,14Z)-eicosadienoic acid; enzyme: cGAMP-activated phospholipase; found in 3 microbes, among them Escherichia coli, Vibrio cholerae; source RHEA
PC(20:2(11Z,14Z)/20:3(8Z,11Z,14Z)) => (11Z,14Z)-eicosadienoic acid; enzyme: cGAMP-activated phospholipase; found in 3 microbes, among them Escherichia coli, Vibrio cholerae; source RHEA
PC(20:2(11Z,14Z)/22:2(13Z,16Z)) => (11Z,14Z)-eicosadienoic acid; enzyme: cGAMP-activated phospholipase; found in 3 microbes, among them Escherichia coli, Vibrio cholerae; source RHEA
PC(20:2(11Z,14Z)/14:1(9Z)) => (11Z,14Z)-eicosadienoic acid; enzyme: cGAMP-activated phospholipase; found in 3 microbes, among them Escherichia coli, Vibrio cholerae; source RHEA
PC(20:2(11Z,14Z)/22:0) => (11Z,14Z)-eicosadienoic acid; enzyme: cGAMP-activated phospholipase; found in 3 microbes, among them Escherichia coli, Vibrio cholerae; source RHEA
PC(18:2(9Z,12Z)/18:3(6Z,9Z,12Z)) => (9Z,12Z)-octadecadienoic acid; enzyme: cGAMP-activated phospholipase; found in 3 microbes, among them Escherichia coli, Vibrio cholerae; source RHEA
PC(16:0/16:0) => hexadecanoic acid; enzyme: cGAMP-activated phospholipase; found in 3 microbes, among them Escherichia coli, Vibrio cholerae; source RHEA
PC(16:0/16:1(11Z)) => hexadecanoic acid; enzyme: cGAMP-activated phospholipase; found in 3 microbes, among them Escherichia coli, Vibrio cholerae; source RHEA
PC(16:0/16:1(9Z)) => hexadecanoic acid; enzyme: cGAMP-activated phospholipase; found in 3 microbes, among them Escherichia coli, Vibrio cholerae; source RHEA
PC(16:0/18:0) => hexadecanoic acid; enzyme: cGAMP-activated phospholipase; found in 3 microbes, among them Escherichia coli, Vibrio cholerae; source RHEA
PC(16:0/18:1(11Z)) => hexadecanoic acid; enzyme: cGAMP-activated phospholipase; found in 3 microbes, among them Escherichia coli, Vibrio cholerae; source RHEA
PC(16:0/18:2(9Z,12Z)) => hexadecanoic acid; enzyme: cGAMP-activated phospholipase; found in 3 microbes, among them Escherichia coli, Vibrio cholerae; source RHEA
PC(16:0/18:3(6Z,9Z,12Z)) => hexadecanoic acid; enzyme: cGAMP-activated phospholipase; found in 3 microbes, among them Escherichia coli, Vibrio cholerae; source RHEA
PC(16:0/18:3(9Z,12Z,15Z)) => hexadecanoic acid; enzyme: cGAMP-activated phospholipase; found in 3 microbes, among them Escherichia coli, Vibrio cholerae; source RHEA
PC(16:0/18:4(6Z,9Z,12Z,15Z)) => hexadecanoic acid; enzyme: cGAMP-activated phospholipase; found in 3 microbes, among them Escherichia coli, Vibrio cholerae; source RHEA
PC(16:0/20:1(13Z)) => hexadecanoic acid; enzyme: cGAMP-activated phospholipase; found in 3 microbes, among them Escherichia coli, Vibrio cholerae; source RHEA
PC(16:0/20:2(11Z,14Z)) => hexadecanoic acid; enzyme: cGAMP-activated phospholipase; found in 3 microbes, among them Escherichia coli, Vibrio cholerae; source RHEA
PC(16:0/20:3(5Z,8Z,11Z)) => hexadecanoic acid; enzyme: cGAMP-activated phospholipase; found in 3 microbes, among them Escherichia coli, Vibrio cholerae; source RHEA
PC(16:0/20:3(8Z,11Z,14Z)) => hexadecanoic acid; enzyme: cGAMP-activated phospholipase; found in 3 microbes, among them Escherichia coli, Vibrio cholerae; source RHEA
PC(16:0/20:4(5Z,8Z,11Z,14Z)) => hexadecanoic acid; enzyme: cGAMP-activated phospholipase; found in 3 microbes, among them Escherichia coli, Vibrio cholerae; source RHEA
PC(16:0/20:4(8Z,11Z,14Z,17Z)) => hexadecanoic acid; enzyme: cGAMP-activated phospholipase; found in 3 microbes, among them Escherichia coli, Vibrio cholerae; source RHEA
PC(16:0/20:5(5Z,8Z,11Z,14Z,17Z)) => hexadecanoic acid; enzyme: cGAMP-activated phospholipase; found in 3 microbes, among them Escherichia coli, Vibrio cholerae; source RHEA
PC(16:0/22:4(7Z,10Z,13Z,16Z)) => hexadecanoic acid; enzyme: cGAMP-activated phospholipase; found in 3 microbes, among them Escherichia coli, Vibrio cholerae; source RHEA
PC(16:0/22:5(4Z,7Z,10Z,13Z,16Z)) => hexadecanoic acid; enzyme: cGAMP-activated phospholipase; found in 3 microbes, among them Escherichia coli, Vibrio cholerae; source RHEA
PC(16:0/22:5(7Z,10Z,13Z,16Z,19Z)) => hexadecanoic acid; enzyme: cGAMP-activated phospholipase; found in 3 microbes, among them Escherichia coli, Vibrio cholerae; source RHEA
PC(16:0/22:6(4Z,7Z,10Z,13Z,16Z,19Z)) => hexadecanoic acid; enzyme: cGAMP-activated phospholipase; found in 3 microbes, among them Escherichia coli, Vibrio cholerae; source RHEA
PC(18:1(11Z)/14:0) => cis‐Vaccenic acid; enzyme: cGAMP-activated phospholipase; found in 3 microbes, among them Escherichia coli, Vibrio cholerae; source RHEA
PC(18:1(11Z)/16:0) => cis‐Vaccenic acid; enzyme: cGAMP-activated phospholipase; found in 3 microbes, among them Escherichia coli, Vibrio cholerae; source RHEA
PC(18:1(11Z)/16:1(9Z)) => cis‐Vaccenic acid; enzyme: cGAMP-activated phospholipase; found in 3 microbes, among them Escherichia coli, Vibrio cholerae; source RHEA
PC(18:1(11Z)/18:2(9Z,12Z)) => cis‐Vaccenic acid; enzyme: cGAMP-activated phospholipase; found in 3 microbes, among them Escherichia coli, Vibrio cholerae; source RHEA
PC(18:1(11Z)/18:3(6Z,9Z,12Z)) => cis‐Vaccenic acid; enzyme: cGAMP-activated phospholipase; found in 3 microbes, among them Escherichia coli, Vibrio cholerae; source RHEA
PC(18:1(11Z)/18:3(9Z,12Z,15Z)) => cis‐Vaccenic acid; enzyme: cGAMP-activated phospholipase; found in 3 microbes, among them Escherichia coli, Vibrio cholerae; source RHEA
PC(18:1(11Z)/18:4(6Z,9Z,12Z,15Z)) => cis‐Vaccenic acid; enzyme: cGAMP-activated phospholipase; found in 3 microbes, among them Escherichia coli, Vibrio cholerae; source RHEA
PC(18:1(11Z)/18:1(11Z)) => cis‐Vaccenic acid; enzyme: cGAMP-activated phospholipase; found in 3 microbes, among them Escherichia coli, Vibrio cholerae; source RHEA
PC(18:1(11Z)/20:2(11Z,14Z)) => cis‐Vaccenic acid; enzyme: cGAMP-activated phospholipase; found in 3 microbes, among them Escherichia coli, Vibrio cholerae; source RHEA
PC(18:1(11Z)/20:3(5Z,8Z,11Z)) => cis‐Vaccenic acid; enzyme: cGAMP-activated phospholipase; found in 3 microbes, among them Escherichia coli, Vibrio cholerae; source RHEA
PC(18:1(11Z)/20:3(8Z,11Z,14Z)) => cis‐Vaccenic acid; enzyme: cGAMP-activated phospholipase; found in 3 microbes, among them Escherichia coli, Vibrio cholerae; source RHEA
PC(18:1(11Z)/20:4(5Z,8Z,11Z,14Z)) => cis‐Vaccenic acid; enzyme: cGAMP-activated phospholipase; found in 3 microbes, among them Escherichia coli, Vibrio cholerae; source RHEA
PC(18:1(11Z)/20:4(8Z,11Z,14Z,17Z)) => cis‐Vaccenic acid; enzyme: cGAMP-activated phospholipase; found in 3 microbes, among them Escherichia coli, Vibrio cholerae; source RHEA
PC(18:1(11Z)/20:5(5Z,8Z,11Z,14Z,17Z)) => cis‐Vaccenic acid; enzyme: cGAMP-activated phospholipase; found in 3 microbes, among them Escherichia coli, Vibrio cholerae; source RHEA
PC(18:1(11Z)/22:1(13Z)) => cis‐Vaccenic acid; enzyme: cGAMP-activated phospholipase; found in 3 microbes, among them Escherichia coli, Vibrio cholerae; source RHEA
PC(18:1(11Z)/22:2(13Z,16Z)) => cis‐Vaccenic acid; enzyme: cGAMP-activated phospholipase; found in 3 microbes, among them Escherichia coli, Vibrio cholerae; source RHEA
PC(18:1(11Z)/22:4(7Z,10Z,13Z,16Z)) => cis‐Vaccenic acid; enzyme: cGAMP-activated phospholipase; found in 3 microbes, among them Escherichia coli, Vibrio cholerae; source RHEA
PC(18:1(11Z)/24:0) => cis‐Vaccenic acid; enzyme: cGAMP-activated phospholipase; found in 3 microbes, among them Escherichia coli, Vibrio cholerae; source RHEA
PC(18:1(11Z)/24:1(15Z)) => cis‐Vaccenic acid; enzyme: cGAMP-activated phospholipase; found in 3 microbes, among them Escherichia coli, Vibrio cholerae; source RHEA
PC(18:1(11Z)/18:0) => cis‐Vaccenic acid; enzyme: cGAMP-activated phospholipase; found in 3 microbes, among them Escherichia coli, Vibrio cholerae; source RHEA
MG(18:3(6Z,9Z,12Z)/0:0/0:0) => Glycerol; enzyme: Carboxylesterase Culp1; found in 3 microbes, among them Mycobacterium tuberculosis, Mycobacterium bovis; source RHEA
MG(22:1(13Z)/0:0/0:0) => Glycerol; enzyme: Carboxylesterase Culp1; found in 3 microbes, among them Mycobacterium tuberculosis, Mycobacterium bovis; source RHEA
MG(22:1(9Z/0:0)/0:0/0:0) => Glycerol; enzyme: Carboxylesterase Culp1; found in 3 microbes, among them Mycobacterium tuberculosis, Mycobacterium bovis; source RHEA
PE(10:0/19:0cycw8c) => 10‐(2‐Hexylcyclopropyl)decanoic acid; enzyme: Lipid droplet phospholipase 1; found in 1 microbe; source RHEA
PE(12:0/19:0cycw8c) => 10‐(2‐Hexylcyclopropyl)decanoic acid; enzyme: Lipid droplet phospholipase 1; found in 1 microbe, among them Saccharomyces cerevisiae; source RHEA
PE(16:0/19:0cycw8c) => 10‐(2‐Hexylcyclopropyl)decanoic acid; enzyme: Lipid droplet phospholipase 1; found in 1 microbe; source RHEA
PE(18:0/12:0) => Dodecanoic acid; enzyme: Lipid droplet phospholipase 1; found in 1 microbe, among them Saccharomyces cerevisiae; source RHEA
PE(18:0/17:0cycw7c) => 8‐(2‐Hexylcyclopropyl)octanoic acid; enzyme: Lipid droplet phospholipase 1; found in 1 microbe, among them Saccharomyces cerevisiae; source RHEA
PE(18:1(11Z)/10:0) => Capric acid; enzyme: Lipid droplet phospholipase 1; found in 1 microbe; source RHEA